A human signalling or metabolic network element (an asterisk marks a variant)

[Definition]
PTGS2 -> PGE2 -> EP2,EP4 -> CREB1+DNMT3A => TGFB1

[Steps]
(1) PTGS2 leads to PGE2 (Prostaglandin E2).
(2) PGE2 activates EP2,EP4 (PTGER2, PTGER4).
(3) EP2,EP4 activates CREB1+DNMT3A.
(4) CREB1+DNMT3A induces expression of TGFB1.

[Metabolites]
Prostaglandin E2 (C00584)

[Genes]
PTGS2; prostaglandin-endoperoxide synthase 2 (GeneID 5743)
PTGER2; prostaglandin E receptor 2 (GeneID 5732)
PTGER4; prostaglandin E receptor 4 (GeneID 5734)
CREB1; cAMP responsive element binding protein 1 (GeneID 1385)
DNMT3A; DNA methyltransferase 3 alpha (GeneID 1788)
TGFB1; transforming growth factor beta 1 (GeneID 7040)

This network is PTGS2-PGE2-TGFB1 pathway.
KEGG network element N01773, Homo sapiens
Type: Reference

[Network maps]
Efferocytosis (nt06535)

[Pathways]
Efferocytosis (hsa04148)

[References]
Ampomah PB et al. Macrophages use apoptotic cell-derived methionine and DNMT3A during efferocytosis to promote tissue resolution. Nat Metab 4:444-457 (2022) PMID:35361955
